Pathway figure: Biology of thermoacidophilic archaea from the order Sulfolobales
Paper: The biology of thermoacidophilic archaea from the order Sulfolobales. April M Lewis, et al. FEMS Microbiol Rev. 2021 Jul;45(4):fuaa063. PMC8557808, F15

Caption: The enzymatic pathway of the 3-hydroxypropionate/4-hydroxybutyrate (3-HP/4-HB) cycle as characterized in Metallosphaera sedula. Enzyme names are contained within the yellow oval with arrows indicating reactions for which they have known catalytic activity. Enzymes in pink have shown activity for only a single reaction in the 3-HP/4-HB cycle; enzymes in green exhibit activity on multiple steps in the cycle.
